Regulon: FadP regulon
Organism: Burkholderia xenovorans LB400
Source: RegPrecise 3
Regulator type: Transcription factor
Size: 24 genes in 9 operons
Method: comparative genomics reconstruction; positions are relative to the first gene's start codon
Biological process: Fatty acid degradation
Regulator family: TetR
Regulator locus tag: Bxe_A4039
Regulog: FadP - Burkholderia

Regulated operons:
Operon etfD
  Site: TAGAACGATCGTGCTA at -102 (score 5.7)
  etfD (Bxe_A1362): Electron transfer flavoprotein-ubiquinone oxidoreductase (EC 1.5.5.1)
Operon fadD1
  Site: TAGCACGACCATTCGA at -37 (score 5.3)
  fadD1 (Bxe_A0474): Long-chain-fatty-acid--CoA ligase (EC 6.2.1.3)
Operon fadD2
  Site: TGGCACGATCGTTCGA at -69 (score 5.4)
  fadD2 (Bxe_A0751): Long-chain-fatty-acid--CoA ligase (EC 6.2.1.3)
Operon fadP-acdH-acdB-acdA-echH
  Site: TAGTACGGCCGTTCGA at -50 (score 5.3)
  fadP (Bxe_A4039): Predicted transcriptional regulator for fatty acid degradation FadP, TetR family
  acdH (Bxe_A4038): Acyl-CoA dehydrogenase (EC 1.3.99.3)
  acdB (Bxe_A4037): Enoyl-CoA hydratase (EC 4.2.1.17) / 3,2-trans-enoyl-CoA isomerase (EC 5.3.3.8) / 3-hydroxyacyl-CoA dehydrogenase (EC 1.1.1.35)
  acdA (Bxe_A4036): 3-ketoacyl-CoA thiolase (EC 2.3.1.16) @ Acetyl-CoA acetyltransferase (EC 2.3.1.9)
  echH (Bxe_A4035): Enoyl-CoA hydratase (EC 4.2.1.17)
Operon fadB-fadA
  Site: TTGAACGAGCGTGCTT at -165 (score 4.8)
  fadB (Bxe_A2274): Enoyl-CoA hydratase (EC 4.2.1.17) / Delta(3)-cis-delta(2)-trans-enoyl-CoA isomerase (EC 5.3.3.8) / 3-hydroxyacyl-CoA dehydrogenase (EC 1.1.1.35) / 3-hydroxybutyryl-CoA epimerase (EC 5.1.2.3)
  fadA (Bxe_A2273): 3-ketoacyl-CoA thiolase (EC 2.3.1.16)
Operon nppD
  Site: TCGAACGATCGTTCTT at -130 (score 5.6)
  nppD (Bxe_A4276): 2-nitropropane dioxygenase NPD
Operon etfB-etfA-acdH2
  Site: TAGAACGACCGTTCGA at -138 (score 5.8)
  etfB (Bxe_A0998): Electron transfer flavoprotein, beta subunit
  etfA (Bxe_A0999): Electron transfer flavoprotein, alpha subunit
  acdH2 (Bxe_A1000): Acyl-CoA dehydrogenase (EC 1.3.99.3)
Operon paaH1-paaG4-Bxe_A3186-Bxe_A3187-acdH4
  Site: TTGCACGATCGTGCTA at -47 (score 5.4)
  paaH1 (Bxe_A3184): 3-hydroxybutyryl-CoA dehydrogenase, phenylacetic acid degradation
  paaG4 (Bxe_A3185): Enoyl-CoA hydratase (EC 4.2.1.17)
  Bxe_A3186: Putative phosphoglycerate mutase
  Bxe_A3187: Phosphotransferase enzyme family protein
  acdH4 (Bxe_A3188): Acyl-CoA dehydrogenase domain protein
Operon Bxe_A3193-acdQ-acdP-maoC-echI
  Site: ACGAACGACCGTTCAC at -61 (score 5.1)
  Bxe_A3193: Conserved hypothetical protein DUF1178
  acdQ (Bxe_A3192): Acyl-CoA dehydrogenase domain protein
  acdP (Bxe_A3191): acyl-CoA dehydrogenase domain-containing protein
  maoC (Bxe_A3190): Putative (R)-specific enoyl-CoA hydratase, MaoC- like
  echI (Bxe_A3189): MaoC domain protein dehydratase
